Olfr432: innate immunity interactions
Curated in InnateDB. Organism: Mus musculus.

Stat4 interacts with Olfr432 (transcriptional regulation; Olfr432 dna). chromatin immunoprecipitation array, CD4-positive helper T cell, PMID 19710469